C. elegans Notch signaling pathway ( Notch signaling pathway Diagram )

Organism: Caenorhabditis elegans
Source: INOH (Pathway Commons 12) MI0036101; GO: Notch signaling pathway (GO:0007219)

Evidence (PubMed): 10221902, 14973298, 14986688, 15288257

Contains the pathways:
- Notch secretory pathway (C. elegans) ( Notch signaling pathway Diagram ) (followed by: )

Steps in order:

(1) Binding
LAG-2 [plasma membrane (integral to plasma membrane)] + Notch {form 1} [plasma membrane (integral to plasma membrane)] => LAG-2:Notch [plasma membrane]
Where:
  Notch {form 1} = complex of NECD, NTM
  NECD: any of NOTCH1, NOTCH4, NOTCH2, NOTCH3
  NTM: any of NOTCH1, NOTCH4, NOTCH2, NOTCH3
  LAG-2:Notch = complex of LAG-2, Notch {form 2}
  Notch {form 2} = complex of NTM {cleavage site}, NECD
Evidence (PubMed): 10221902, 14986688, 15108805
Followed by: step 2

(2) Cleavage
NTM {cleavage site} [plasma membrane (integral to plasma membrane)] => NTMpeptide [plasma membrane (extrinsic to external side of plasma membrane)] + NEXT {cleavage site} [plasma membrane (integral to plasma membrane)]
Enzyme or catalyst: SUP-17 [plasma membrane (integral to plasma membrane)]
Where:
  NTMpeptide: any of NOTCH1, NOTCH4, NOTCH2, NOTCH3
  NEXT: any of NOTCH1, NOTCH4, NOTCH2, NOTCH3
Evidence (PubMed): 14973298
Followed by: step 3

(3) Cleavage
NEXT {cleavage site} [plasma membrane (integral to plasma membrane)] => NICD [plasma membrane (extrinsic to internal side of plasma membrane)] + Nbeta [plasma membrane (extrinsic to external side of plasma membrane)]
Enzyme or catalyst: presenilin [plasma membrane (integral to plasma membrane)]
Where:
  NICD: any of NOTCH1, NOTCH4, NOTCH2, NOTCH3
  Nbeta: any of NOTCH1, NOTCH4, NOTCH2, NOTCH3
  presenilin: any of PSEN1, PSEN2
Evidence (PubMed): 15288257, 14986688, 14973298, 12651094
Followed by: step 4

(4) Translocation
NICD [plasma membrane (extrinsic to internal side of plasma membrane)] => NICD [nucleus]
Evidence (PubMed): 14973298, 14986688, 15288257
Followed by: step 5

(5) Binding
LAG-1 + NICD => NICD:LAG-1
Location: nucleus
Where:
  NICD:LAG-1 = complex of LAG-1, NICD
Evidence (PubMed): 14973298, 14986688, 11112321, 15288257
Followed by: step 6

(6) Binding
LAG-3 (sel-8) + NICD:LAG-1 + p300 => Notch(ICN):LAG-1:CoA
Location: nucleus
Where:
  p300: any of EP300, CREBBP
  Notch(ICN):LAG-1:CoA = complex of LAG-3 (sel-8), NICD:LAG-1, p300
Evidence (PubMed): 11112321, 15288257, 14973298
Followed by: step 7

(7) Binding
Notch(ICN):LAG-1:CoA + regulatory region of HES/E(spl) gene (IGS_0000036) => Notch(ICN):LAG-1:CoA:DNA
Location: nucleus
Where:
  Notch(ICN):LAG-1:CoA:DNA = complex of HES/E(spl) gene {form 1}, Notch(ICN):LAG-1:CoA
  HES/E(spl) gene {form 1} = complex of regulatory region of HES/E(spl) gene (IGS_0000036), coding region of HES/E(spl) gene (IGS_0000077)
Evidence (PubMed): 11112321, 15288257, 14973298
Followed by: step 8

(8) Transcription
Template: coding region of HES/E(spl) gene (IGS_0000077)
Product: transcript (IGS_0000037) (RNA)
Location: nucleus
Evidence (PubMed): 11112321, 15288257, 14973298

Members (sub-pathways included) (2): lag-2, sel-8
Homo sapiens genes: CREBBP, EP300, FURIN, IGS_0000036, IGS_0000037, IGS_0000077, NOTCH1, NOTCH2, NOTCH3, NOTCH4, O46354, PSEN1, PSEN2, Q9TYY1